MNXR112560: ent-copalyl-diphosphate diphosphate-lyase [ent-sandaracopimara-8(14),15-diene-forming]

Reaction: diphosphate (MNXM11) + ent-sandaracopimara-8(14),15-diene (MNXM736447) = ent-copalyl diphosphate (MNXM720)
Mass and charge balanced.
EC numbers: 4.2.3.18 (abieta-7,13-diene synthase); 4.2.3.29 (ent-sandaracopimaradiene synthase)

The same reaction in each source database:
- KEGG R09120 (ent-copalyl-diphosphate diphosphate-lyase [ent-sandaracopimara-8(14),15-diene-forming]): ent-Copalyl diphosphate <=> (+)-Sandaracopimaradiene + Diphosphate
- MetaCyc RXN-4884: (-)-ent-copalyl diphosphate => ent-sandaracopimaradiene + diphosphate
- Rhea 25536: ent-copalyl diphosphate = ent-sandaracopimara-8(14),15-diene + diphosphate
- ModelSEED rxn04174 (ent-Copalyl-diphosphate diphosphate-lyase [ent-sandaracopimara-8(14),15-diene-forming]; Copalyl-diphosphate diphosphate-lyase (cyclizing); OsKS10; R09120; ent-copalyl-diphosphate diphosphate-lyase [ent-sandaracopimara-8(14),15-diene-forming]; ent-sandaracopimara-8(14),15-diene synthase; ent-sandaracopimaradiene synthase): Copalyl diphosphate = PPi + H+ + (+)-Sandaracopimaradiene
